Causal activity model. Organism: Danio rerio.

1. activity of tesmin [mutant phenotype: PMID 35293264]
   is causally upstream of or within regulation of lipid metabolic process [mutant phenotype: PMID 35293264]
2. activity of tesmin [mutant phenotype: PMID 35293264]
   is causally upstream of or within regulation of glucose metabolic process [mutant phenotype: PMID 35293264]
3. activity of tesmin [mutant phenotype: PMID 35293264]
   is causally upstream of or within feeding behavior [mutant phenotype: PMID 35293264]

Gene products: tesmin

Model: Regulation of lipid metabolic process enabled by tesmin Drer